Pathway figure: Lipid metabolism in cancer progression and therapeutic strategies
Paper: Lipid metabolism in cancer progression and therapeutic strategies. Yan Fu, et al. MedComm (2020). 2021 Mar;2(1):27-59. PMC8491217, F2
Text mining of the figure suggests these Homo sapiens genes: MST1, PGC, LATS1, LATS2, ACLY, FASN

Caption: Signaling pathways in lipid metabolic reprogramming. (A) The PI3K/Akt signaling pathway regulates lipid metabolism in cancer cells. PI3K/Akt can increase expression of FOXO1 leading to initiation of SREBP transcription. mTORC, a downstream target of PI3K/Akt signaling, can inhibit activation of LPIN, which will otherwise sequester SREBP and inhibit its translocation into nucleus. In addition, Akt can inhibit the activity of GSK3 to inhibit degradation of SREBP. (B) The Hippo signaling pathway regulates lipid metabolism in cancer cells. Noncannonical Hippo pathway regulates lipid metabolism through inhibiting the maturation of SREBP via preventing its translocation from ER to Golgi. LATS1/2 also promotes YAP/TAZ degradation, which will otherwise initiate the expression of FAO‐related genes to promote FA oxidation in cancer cells. In addition, YAP can also interact with SREBP in the nucleus to enhance its transcriptional activity and increasing expression of downstream targets such as HMGCR and fatty acids synthase. (C) p38 MAPK participates in the regulation of lipid metabolism via direct phosphorylation of PGC‐1α to facilitate recruitment of the coactivator to PPARγ target genes and driving chromatin remodeling, promoting PPARγ‐dependent gene transcriptionAbbreviations: ACLY, ATP‐citrate lyase; ACOX1, acyl‐CoA oxidase 1; CPT, carnitine palmitoyltransferase; EGFR, epidermal growth factor receptor; ER, endoplasmic reticulum; EP300, E1A binding protein p300; FAS, fatty acid synthesis; FASN, fatty acid synthase; FOXO1, forkhead box O1; GSK3, glycogen synthase kinase 3; HMGCR, 3‐hydroxy‐3‐methylglutaryl‐CoA reductase; HSL, hormone‐sensitive lipase; LATS1/2, large tumor suppressor kinase 1/2; LDLR, low‐density lipoprotein receptor; M‐ SREBP, mature SREBP; MST1/2, macrophage stimulating 1/2; mTOR, mammalian target of rapamycin; p38 MAPK, p38 Mitogen‐activated protein kinase; PPARγ, peroxisome proliferator activated receptor gamma; PGC‐1α, PPARG coactivator 1 alpha; Pre‐SREBP, premature SREBP; SREBP, sterol regulatory element binding protein; TEAD, TEA domain transcription factor; YAP/TAZ, Yes1‐associated transcriptional regulator/Tafazzin.
